MNXR155927: DM isochol(c)

Reaction: Isochenodeoxycholic acid [side 1] = Isochenodeoxycholic acid [side 2]
Mass and charge balanced. Transport between compartments.
Compounds:
- Isochenodeoxycholic acid (MNXM1093244; biggM:isochol)

The same reaction in each source database:
- BiGG DM_isochol_c (DM isochol(c)): Isochenodeoxycholic acid; 3beta,7alpha,12alpha-Trihydroxy-5beta-cholanic acid [model boundary] = Isochenodeoxycholic acid; 3beta,7alpha,12alpha-Trihydroxy-5beta-cholanic acid [cytosol]
- BiGG EX_isochol_e (EX isochol(e)): Isochenodeoxycholic acid; 3beta,7alpha,12alpha-Trihydroxy-5beta-cholanic acid [model boundary] = Isochenodeoxycholic acid; 3beta,7alpha,12alpha-Trihydroxy-5beta-cholanic acid [extracellular]
